A KEGG ortholog group

## Pathways
  Hippo signaling pathway (map04390)
  Hippo signaling pathway - fly (map04391)
  Hippo signaling pathway - multiple species (map04392)
  Cadherin signaling (map04519)
  Tight junction (map04530)

## Diseases
  Malignant pleural mesothelioma (H00015)
  Neurofibromatosis type 2 (H01438)
  Meningioma (H01556)
  Medulloblastoma (H01667)

## Functional classification
  KEGG Orthology (KO) > Brite Hierarchies > Protein families: signaling and cellular processes > Cytoskeleton proteins
  Cytoskeleton proteins > Eukaryotic cytoskeleton proteins > Actin filaments / Microfilaments > Actin-binding proteins > Ezrin/Radixin/Moesin

Name of this ortholog: merlin
KEGG ortholog K16684
Symbol: NF2

## Genes in model organisms
  Homo sapiens (human): NF2
  Mus musculus (house mouse): Nf2
  Drosophila melanogaster (fruit fly): Mer
  Caenorhabditis elegans (nematode): nfm-1
  Rattus norvegicus (rat): Nf2
  Danio rerio (zebrafish): nf2b, nf2a

## Cross-references
  TC: 8.A.25.1.3

## References
  Li W et al. Merlin/NF2 suppresses tumorigenesis by inhibiting the E3 ubiquitin ligase CRL4(DCAF1) in the nucleus. Cell 140:477-90 (2010) doi:10.1016/j.cell.2010.01.029
  Trofatter JA et al. A novel moesin-, ezrin-, radixin-like gene is a candidate for the neurofibromatosis 2 tumor suppressor. Cell 72:791-800 (1993) PMID:8453669
